Laminin-521 complex
Organism: Homo sapiens
Complex Portal accession: CPX-1780
Also called: LM-521; Laminin-11 complex
Assembly: Heterotrimer.

Major component of basment membranes which binds to cells via a high affinity, cell-surface receptor. Role in the attachment, migration and organization of cells into tissues during embryonic development by interacting with other extracellular matrix components.

Properties: Complex glycoprotein, consisting of three different polypeptide chains (alpha, beta, gamma), which are bound to each other by disulfide bonds into a cross-shaped molecule comprising one long and three short arms with globules at each end.

Gene Ontology: laminin-11 complex (GO:0043260); extracellular matrix structural constituent (GO:0005201); regulation of cell migration (GO:0030334); regulation of embryonic development (GO:0045995); regulation of cell adhesion (GO:0030155)

Components:
- LAMA5 (Laminin subunit alpha-5, UniProt O15230), 1 copy
- LAMC1 (Laminin subunit gamma-1, UniProt P11047), 1 copy
- LAMB2 (Laminin subunit beta-2, UniProt P55268), 1 copy

Reactome: R-HSA-2328168
Evidence: biological system reconstruction evidence based on inference from background scientific knowledge used in manual assertion (ECO:0005547)
References: PMID 17453709